GlmZ regulon
Escherichia coli K-12 MG1655, RegulonDB 14.5

Encoded by: glmZ
Also called: SraJ; PsrA20; RyiA; K19; GlmZ
Regulator type: small RNA
Targets: 2 genes (2 activated, 0 repressed, 0 both)
Sequences: binding site in capitals, flanks in lower case

Regulated transcription units and genes:
- glmUS: glmU, fused N-acetylglucosamine-1-phosphate uridyltransferase and glucosamine-1-phosphate acetyltransferase; glmS, L-glutamine—D-fructose-6-phosphate aminotransferase
    activator, site aacgggcataCAGGTTGACCGACAACGAtataaatcgg at 1501.5 from the first gene; weak evidence (inferred from direct assay; inferred from mutant phenotype). PMID 18334534, 18351803
    activator, site aacgggcataCAGGTTGACCGACAACGAtataaatcgg at 1501.5 from the first gene; weak evidence (inferred from experiment). PMID 18334534, 18351803
